EC 1.3.8.7: medium-chain acyl-CoA dehydrogenase (BRENDA) (part 1 of 4)
Reaction: a medium-chain acyl-CoA + electron-transfer flavoprotein = a medium-chain trans-2,3-dehydroacyl-CoA + reduced electron-transfer flavoprotein
Class: Oxidoreductases > Acting on the CH-CH group of donors > With a flavin as acceptor
Synonyms: ACAD-9, ACADM, ACD, acyl CoA dehydrogenase, acyl coenzyme A dehydrogenase, acyl dehydrogenase, acyl-CoA dehydrogenase, acyl-CoA dehydrogenase-9, dehydrogenase, acyl coenzyme A, EC 1.3.2.2, FadE, fatty acyl coenzyme A dehydrogenase, fatty-acyl-CoA dehydrogenase, general ACAD, general acyl CoA dehydrogenase, LCAD, LipB, MCAD, MCADH, medium chain acyl-CoA dehydrogenase, medium chain-specific acyl-CoA oxidase, medium-chain acyl CoA dehydrogenase, medium-chain acyl-CoA dehydrogenase, medium-chain acyl-coenzyme A dehydrogenase, medium-chain coenzyme A dehydrogenase, pMCAD, PP_1893, PP_2039, PP_2048, PP_2437
BRENDA pathways: CO2 fixation in Crenarchaeota; leucine metabolism; lipid metabolism
KEGG pathways: Aminobenzoate degradation; Benzoate degradation; Biosynthesis of secondary metabolites; Butanoate metabolism; Fatty acid degradation; Lysine degradation; Microbial metabolism in diverse environments; Tryptophan metabolism; Valine, leucine and isoleucine degradation
MetaCyc pathways: 2-methyl-branched fatty acid beta-oxidation; 3-hydroxypropanoate/4-hydroxybutanate cycle; L-glutamate degradation V (via hydroxyglutarate); adipate degradation; crotonate fermentation (to acetate and cyclohexane carboxylate); fatty acid salvage; gallate degradation III (anaerobic); glutaryl-CoA degradation; oleate beta-oxidation; pyruvate fermentation to butanoate; pyruvate fermentation to butanol I; pyruvate fermentation to butanol II (engineered); pyruvate fermentation to hexanol (engineered)

Matsubara, Y.; Indo, Y.; Naito, E.; Ozasa, H.; Glassberg, R.; Vockley, J.; Ikeda, Y.; Kraus, J.; Tanaka, K. Molecular cloning and nucleotide sequence of cDNAs encoding the precursors of rat long chain acyl-coenzyme A, short chain acyl-coenzyme A, and isovaleryl-coenzyme A dehydrogenases. Sequence homology of four enzymes of the acyl-CoA dehydrogenase family (1989), J. Biol. Chem., 264, 16321-16331.
Organisms: Rattus norvegicus
Source tissue: liver
Subunits: tetramer (4 * 43685, mature enzyme, calculation from nucleotide sequence); tetramer (values for precursor enzyme and leader peptide)
Molecular weight: 43685 Da (4 * 43685, mature enzyme, calculation from nucleotide sequence)

Finocchiaro, G.; Ito, M.; Tanaka, K. Purification and properties of short chain acyl-CoA, medium chain acyl-CoA, and isovaleryl-CoA dehydrogenases from human liver (1987), J. Biol. Chem., 262, 7982-7989.
Organisms: Homo sapiens
Substrates and products: acyl-CoA + acceptor -> 2,3-dehydroacyl-CoA + reduced acceptor (electron acceptor: phenazine methosulfate); acyl-CoA + acceptor -> 2,3-dehydroacyl-CoA + reduced acceptor (chain-length specificity depending on electron acceptor: with phenazine methosulfate hexanoyl-CoA, with electron transfer flavoprotein, octanoyl-CoA); acyl-CoA + acceptor -> 2,3-dehydroacyl-CoA + reduced acceptor (intermediary electron acceptor: 2,6-dichloroindophenol); acyl-CoA + acceptor -> 2,3-dehydroacyl-CoA + reduced acceptor (final electron acceptor: 8-dimethylamino-2,3-benzophenoxazinium chloride, trivial name meldola's blue); butanoyl-CoA + acceptor -> crotonyl-CoA + reduced acceptor; decanoyl-CoA + acceptor -> 2-decenoyl-CoA + reduced acceptor (acceptors: phenazine methosulfate or electron transferring flavoprotein); dodecanoyl-CoA + acceptor -> 2-dodecenoyl-CoA + reduced acceptor (acceptors: phenazine methosulfate or electron transferring flavoprotein); hexadecanoyl-CoA + acceptor -> 2-hexadecenoyl-CoA + reduced acceptor (acceptors: phenazine methosulfate or electron transferring flavoprotein, very low activity); hexanoyl-CoA + acceptor -> 2-hexenoyl-CoA + reduced acceptor (acceptors: phenazine methosulfate or electron transferring flavoprotein, best substrate with phenazine methosulfate); n-octanoyl-CoA + phenazine methosulfate + 2,6-dichloroindophenol -> 2-octenoyl-CoA + reduced acceptor (best substrate with electron transferring flavoprotein); octadecanoyl-CoA + acceptor -> 2-octadecenoyl-CoA + reduced acceptor (acceptors: phenazine methosulfate or electron transferring flavoprotein, extremely low activity); pentanoyl-CoA + acceptor -> 2-pentenoyl-CoA + reduced acceptor (acceptors: phenazine methosulfate or electron transferring flavoprotein); tetradecanoyl-CoA + acceptor -> 2-tetradecenoyl-CoA + reduced acceptor (acceptors: phenazine methosulfate or electron transferring flavoprotein, low activity); tetradecenoyl-CoA + reduced electron transfer flavoprotein <=> tetradecanoyl-CoA + electron transfer flavoprotein
Cofactors: FAD
Inhibitors (-): (methylenecyclopropyl)acetyl-CoA (0.01 mM, 95% inhibition); (R)-(-)-(methylenecyclopropyl)acetyl-CoA; iodoacetamide (2 mM, 73% inhibition); N-ethylmaleimide (2 mM, 43% inhibition); p-chloromercuribenzoate (0.1 mM, 17% inhibition)
KM: 0.0034 mM for electron transfer flavoprotein; 0.00714 mM for butyryl-CoA; 0.008 mM for hexanoyl-CoA; 0.0091 mM for decanoyl-CoA; 0.01 mM for tetradecenoyl-CoA; 0.0216 mM for hexanoyl-CoA; 0.023 mM for palmitoyl-CoA; 0.0563 mM for valeryl-CoA; 1.67 mM for phenazine methosulfate
Specific activity: 6.75 µmol/min/mg
Source tissue: liver
Subunits: tetramer (4 * 44000, SDS-PAGE)
Molecular weight: 44000 Da (4 * 44000, SDS-PAGE); 178000 Da (gel filtration)
pH optimum: 8
pH range: 6-9.5

Ikeda, Y.; Dabrowski, C.; Tanaka, K. Separation and properties of five distinct acyl-CoA dehydrogenases from rat liver mitochondria. Identification of a new 2-methyl branched chain acyl-CoA dehydrogenase (1983), J. Biol. Chem., 258, 1066-1076.
Organisms: Rattus norvegicus
Substrates and products: acyl-CoA + acceptor -> 2,3-dehydroacyl-CoA + reduced acceptor (electron acceptor: phenazine methosulfate); acyl-CoA + acceptor -> 2,3-dehydroacyl-CoA + reduced acceptor (specific for chain lengths C6-C12); acyl-CoA + acceptor -> 2,3-dehydroacyl-CoA + reduced acceptor (intermediary electron acceptor: 2,6-dichloroindophenol); acyl-CoA + acceptor -> 2,3-dehydroacyl-CoA + reduced acceptor (final electron acceptor: 8-dimethylamino-2,3-benzophenoxazinium chloride, trivial name meldola's blue); decanoyl-CoA + acceptor -> 2-decenoyl-CoA + reduced acceptor (72% of activity with hexanoyl-CoA); decanoyl-CoA + phenazine methosulfate + 2,6-dichloroindophenol -> 2-trans-decenoyl-CoA + reduced acceptor; heptadecan-2-onyl-dethio-CoA + phenazine methosulfate + 2,6-dichloroindophenol -> ?; hexadecanoyl-CoA + acceptor -> 2-hexadecenoyl-CoA + reduced acceptor (55% of activity with hexanoyl-CoA); hexanoyl-CoA + acceptor -> 2-hexenoyl-CoA + reduced acceptor (best substrate); hexanoyl-CoA + phenazine methosulfate + 2,6-dichloroindophenol -> 2-trans-hexenoyl-CoA + reduced acceptor; lauroyl-CoA + phenazine methosulfate + 2,6-dichloroindophenol -> 2-trans-dodecenoyl-CoA + reduced acceptor; n-octanoyl-CoA + phenazine methosulfate + 2,6-dichloroindophenol -> 2-octenoyl-CoA + reduced acceptor (82% of activity with hexanoyl-CoA); n-tetradecanoyl-CoA + phenazine methosulfate + 2,6-dichloroindophenol -> 2-tetradecenoyl-CoA + reduced acceptor (best substrate for long-chain acyl-CoA dehydrogenase); pentanoyl-CoA + acceptor -> 2-pentenoyl-CoA + reduced acceptor (68% of activity with hexanoyl-CoA)
Cofactors: FAD (FAD is readily lost upon purification)
KM: 0.0024 mM for FAD; 1.47 mM for octanoyl-CoA (with phenazine methosulfate)
Source tissue: liver

Ikeda, Y.; Tanaka, K. Selective inactivation of various acyl-CoA dehydrogenases by (methylenecyclopropyl)acetyl-CoA (1990), Biochim. Biophys. Acta, 1038, 216-221.
Organisms: Rattus norvegicus
Inhibitors (-): (methylenecyclopropyl)acetyl-CoA (biphasic inhibition of medium-chain acyl-CoA dehydrogenase, rapid initial inactivation for 2 min, half-life: 1.3 min, followed by a slower decline, 95% activity lost after 30 min, no inhibition of long-chain acyl-CoA dehydrogenase)
Source tissue: liver

Ikeda, Y.; Okamura-Ikeda, K.; Tanaka, K. Spectroscopic analysis of the interaction of rat liver short-chain, medium-chain, and long-chain acyl coenzyme A dehydrogenases with acyl coenzyme A substrates (1985), Biochemistry, 24, 7192-7199.
Organisms: Rattus norvegicus
Substrates and products: acyl-CoA + acceptor -> 2,3-dehydroacyl-CoA + reduced acceptor (enzyme-substrate interactions); n-octanoyl-CoA + phenazine methosulfate + 2,6-dichloroindophenol -> 2-octenoyl-CoA + reduced acceptor (no activity with tetradecanoyl-CoA and hexadecanoyl-CoA)
Specific activity: 10.6 µmol/min/mg (assessed by measuring the amount of product formed in the first 5 min by gas chromatographic analysis); 10.7 µmol/min/mg (dye reduction assay with 2,6-dichlorophenolindophenol)
Source tissue: liver

Okamura-Ikeda, K.; Ikeda, Y.; Tanaka, K. An essential cysteine residue located in the vicinity of the FAD-binding site in short-chain, medium-chain, and long-chain acyl-CoA dehydrogenases from rat liver mitochondria (1985), J. Biol. Chem., 260, 1338-1345.
Organisms: Rattus norvegicus
Inhibitors (-): AgNO3; CuCl2; HgCl2 (0.1 mM); Methylmercury chloride (0.1 mM, strong inhibition); Methylmercury iodide (0.1 mM, strong inhibition, half-time of inactivation: 2 min, octanoyl-CoA protects); N-ethylmaleimide (inhibitory to apo-enzyme, 2 mM, half-time of inactivation: 4 min, complete inactivation after 20 min); p-chloromercuribenzoate (inhibition of apo-enzyme); p-hydroxymercuribenzoate (0.1 mM, almost complete inhibition of the apo-enzyme)
Source tissue: liver

Ikeda, Y.; Hine, D.G.; Okamura-Ikeda, K.; Tanaka, K. Mechanism of action of short-chain, medium-chain, and long-chain acyl-CoA dehydrogenases. Direct evidence for carbanion formation as an intermediate step using enzyme-catalyzed C-2 proton/deuteron exchange in the absence of C-3 exchange (1985), J. Biol. Chem., 260, 1326-1337.
Organisms: Rattus norvegicus
Reaction and mechanism: a medium-chain acyl-CoA + electron-transfer flavoprotein = a medium-chain trans-2,3-dehydroacyl-CoA + reduced electron-transfer flavoprotein (mechanism, proton abstraction from C-2 of the substrate and hydride transfer from C-3 to the N-5 position of the flavin)
Inhibitors (-): HgCl2; Methylmercury iodide; p-chloromercuribenzoate
kcat: 3.3 s-1 for octanoyl-CoA (C-2 proton/deuteron exchange); 27.2 s-1 for octanoyl-CoA
Source tissue: liver

Ikeda, Y.; Okamura-Ikeda, K.; Tanaka, K. Purification and characterization of short-chain, medium-chain, and long-chain acyl-CoA dehydrogenases from rat liver mitochondria. Isolation of the holo- and apoenzymes and conversion of the apoenzyme to the holoenzyme (1985), J. Biol. Chem., 260, 1311-1325.
Organisms: Rattus norvegicus
Substrates and products: acyl-CoA + acceptor -> 2,3-dehydroacyl-CoA + reduced acceptor (electron acceptor: phenazine methosulfate); acyl-CoA + acceptor -> 2,3-dehydroacyl-CoA + reduced acceptor (intermediary electron acceptor: 2,6-dichloroindophenol); acyl-CoA + acceptor -> 2,3-dehydroacyl-CoA + reduced acceptor (final electron acceptor: 8-dimethylamino-2,3-benzophenoxazinium chloride, trivial name meldola's blue); butanoyl-CoA + acceptor -> crotonyl-CoA + reduced acceptor; dodecanoyl-CoA + acceptor -> 2-dodecenoyl-CoA + reduced acceptor; n-octanoyl-CoA + phenazine methosulfate + 2,6-dichloroindophenol -> 2-octenoyl-CoA + reduced acceptor (best substrate for medium-chain acyl-CoA dehydrogenase); n-octanoyl-CoA + phenazine methosulfate + 2,6-dichloroindophenol -> 2-octenoyl-CoA + reduced acceptor (no activity with tetradecanoyl-CoA and hexadecanoyl-CoA); n-tetradecanoyl-CoA + phenazine methosulfate + 2,6-dichloroindophenol -> 2-tetradecenoyl-CoA + reduced acceptor (best substrate for long-chain acyl-CoA dehydrogenase); pentanoyl-CoA + acceptor -> 2-pentenoyl-CoA + reduced acceptor
Cofactors: FAD (1 mol per mol of subunit)
Inhibitors (-): 2-hexadecenoyl-CoA (competitive, long-chain acyl-CoA dehdrogenase); not inhibited by saturated and 2,3-unsaturated branched chain acyl-CoA compounds; octenoyl-CoA (competitive, medium-chain acyl-CoA dehydrogenase)
KM: 0.004 mM for octanoyl-CoA; 0.0045 mM for electron transfer flavoprotein; 0.0054 mM for decanoyl-CoA; 0.0057 mM for dodecanoyl-CoA; 0.0094 mM for hexanoyl-CoA; 0.0396 mM for pentanoyl-CoA; 0.135 mM for butanoyl-CoA
kcat: 6 s-1 for tetradecanoyl-CoA (long-chain acyl-CoA dehydrogenase); 31.2 s-1 for hexanoyl-CoA (medium-chain acyl-CoA dehydrogenase)
Specific activity: 1.96 µmol/min/mg (long-chain acyl-CoA dehydrogenase); 10-10.2 µmol/min/mg; 11.9 µmol/min/mg (medium-chain acyl-CoA dehydrogenase)
Source tissue: liver
Subunits: tetramer (4 * 45000, SDS-PAGE)
Molecular weight: 45000 Da (4 * 45000, SDS-PAGE); 180000 Da (gel filtration)
pH stability: 5.5-8.7

Ghisla, S.; Thorpe, C.; Massey, V. Mechanistic studies with general acyl-CoA dehydrogenase and butyryl-CoA dehydrogenase: evidence for the transfer of the beta-hydrogen to the flavin N(5)-position as a hydride (1984), Biochemistry, 23, 3154-3161.
Organisms: Sus scrofa
Reaction and mechanism: a medium-chain acyl-CoA + electron-transfer flavoprotein = a medium-chain trans-2,3-dehydroacyl-CoA + reduced electron-transfer flavoprotein (mechanism, proton abstraction from C-2 of the substrate and hydride transfer from C-3 to the N-5 position of the flavin)
Source tissue: kidney

Dommes, V.; Kunau, W.H. Purification and properties of acyl coenzyme A dehydrogenases from bovine liver. Formation of 2-trans,4-cis-decadienoyl coenzyme A (1984), J. Biol. Chem., 259, 1789-1797.
Organisms: Bos taurus
Substrates and products: 4-cis,7-cis-decadienoyl-CoA + Meldola's Blue + iodonitrotetrazoliumchloride -> 2-trans,4-cis,7cis-decatrienoyl-CoA + reduced acceptor (cis-double bond has almost no effect on velocity of general acyl-CoA dehydrogenase); 4-cis-decenoyl-CoA + Meldola's Blue + iodonitrotetrazoliumchloride -> 2-trans,4-cis-decadienoyl-CoA + reduced acceptor (cis-double bond has almost no effect on velocity of general acyl-CoA dehydrogenase); 4-decynoyl-CoA + Meldola's Blue + iodonitrotetrazoliumchloride -> trans-2-ene-4-decynoyl-CoA + reduced acceptor (cis-double bond has almost no effect on velocity of general acyl-CoA dehydrogenase); 5-cis-decenoyl-CoA + Meldola's Blue + iodonitrotetrazoliumchloride -> 2-trans,5-cis-decadienoyl-CoA + reduced acceptor (cis-double bond has almost no effect on velocity of general acyl-CoA dehydrogenase); 6-cis-decenoyl-CoA + Meldola's Blue + iodonitrotetrazoliumchloride -> 2-trans,6-cis-decadienoyl-CoA + reduced acceptor (cis-double bond has almost no effect on velocity of general acyl-CoA dehydrogenase); acyl-CoA + acceptor -> 2,3-dehydroacyl-CoA + reduced acceptor (2-p-iodophenyl-3-p-nitrophenyl-5-phenyl-2H-tetrazolium chloride as final electron acceptor); all-cis-4,7,10,13-hexadecatetraenoyl-CoA + Meldola's Blue + iodonitrotetrazoliumchloride -> 2-trans-all-cis-4,7,10,13-hexadecapentaenoyl-CoA + reduced acceptor (cis-double bond has almost no effect on velocity of general acyl-CoA dehydrogenase); butanoyl-CoA + acceptor -> crotonyl-CoA + reduced acceptor; decanoyl-CoA + phenazine methosulfate + 2,6-dichloroindophenol -> 2-trans-decenoyl-CoA + reduced acceptor (electron acceptor: Meldola's Blue and iodonitrotetrazoliumchloride, general and long-chain acyl-CoA dehydrogenase); dodecanoyl-CoA + tetrazolium salt <=> trans-dodec-2-enoyl-CoA + reduced tetrazolium salt; hexadecanoyl-CoA + Meldola's Blue + iodonitrotetrazoliumchloride -> 2-trans-hexadecenoyl-CoA + reduced acceptor (cis-double bond has almost no effect on velocity of general acyl-CoA dehydrogenase); hexanoyl-CoA + tetrazolium salt <=> trans-hex-2-enoyl-CoA + reduced tetrazolium salt; tetradecanoyl-CoA + tetrazolium salt <=> tetradecenoyl-CoA + reduced tetrazolium salt
KM: 0.002 mM for all-cis-4,7,10,13-hexadecatetraenoyl-CoA; 0.0021 mM for 6-cis-decenoyl-CoA; 0.0023 mM for 4-cis,7-cis-decadienoyl-CoA; 0.0029 mM for decanoyl-CoA; 0.0029 mM for 4-decynoyl-CoA; 0.003 mM for 5-cis-decenoyl-CoA; 0.0032 mM for octanoyl-CoA; 0.004 mM for hexanoyl-CoA; 0.004 mM for 4-cis-decenoyl-CoA; 0.0043 mM for dodecanoyl-CoA; 0.005 mM for hexanoyl-CoA; 0.0057 mM for tetradecanoyl-CoA; 0.0084 mM for butanoyl-CoA
Source tissue: liver
Subunits: tetramer (4 * 43300, SDS-PAGE)
Molecular weight: 43300 Da (4 * 43300, SDS-PAGE); 205000 Da (native gel electrophoresis in polyacrylamide gradient)

Furuta, S.; Miyazawa, S.; Hashimoto, T. Purification and properties of rat liver acyl-CoA dehydrogenases and electron transfer flavoprotein (1981), J. Biochem., 90, 1739-1750.
Organisms: Rattus norvegicus
Substrates and products: acyl-CoA + acceptor -> 2,3-dehydroacyl-CoA + reduced acceptor (electron acceptor: phenazine methosulfate); acyl-CoA + acceptor -> 2,3-dehydroacyl-CoA + reduced acceptor (specific for chain lengths C4-C13); acyl-CoA + acceptor -> 2,3-dehydroacyl-CoA + reduced acceptor (intermediary electron acceptor: 2,6-dichloroindophenol); acyl-CoA + acceptor -> 2,3-dehydroacyl-CoA + reduced acceptor (electron acceptor: phenazine methosulfate or electron transfer flavoprotein); acyl-CoA + acceptor -> 2,3-dehydroacyl-CoA + reduced acceptor (final electron acceptor: 8-dimethylamino-2,3-benzophenoxazinium chloride, trivial name meldola's blue); butanoyl-CoA + acceptor -> crotonyl-CoA + reduced acceptor; decanoyl-CoA + acceptor -> 2-decenoyl-CoA + reduced acceptor; dodecanoyl-CoA + acceptor -> 2-dodecenoyl-CoA + reduced acceptor; hexanoyl-CoA + acceptor -> 2-hexenoyl-CoA + reduced acceptor; octanoyl-CoA + electron transferring flavoprotein -> 2-octenoyl-CoA + reduced electron transferring flavoprotein
KM: 0.001 mM for electron transferring flavoprotein
Specific activity: 0.94 µmol/min/mg
Localisation: mitochondrion
Source tissue: liver
Subunits: tetramer (4 * 45500, SDS-PAGE)
Molecular weight: 45500 Da (4 * 45500, SDS-PAGE); 182000 Da (gel filtration)
Stability: no inactivation by freezing/thawing
Storage: -20°C, at least 1 month

Davidson, B.; Schulz, H. Separation, properties, and regulation of acyl coenzyme A dehydrogenases from bovine heart and liver (1982), Arch. Biochem. Biophys., 213, 155-162.
Organisms: Bos taurus
Substrates and products: decanoyl-CoA + phenazine methosulfate + 2,6-dichloroindophenol -> 2-trans-decenoyl-CoA + reduced acceptor; hexanoyl-CoA + 2,6-dichlorophenolindophenol <=> trans-hex-2-enoyl-CoA + reduced 2,6-dichlorophenolindophenol
Inhibitors (-): 2-decenoyl-CoA (medium- and long-chain acyl-CoA dehydrogenase); 3-ketodecanoyl-CoA (medium- and long-chain acyl-CoA dehydrogenase); DL-3-hydroxydecenoyl-CoA; not inhibited by ATP, ADP, GTP, GDP, FAD, NAD+, NADP+, carnitine, acetyl-CoA, succinyl-CoA, citrate, isocitrate, succinate, alpha-ketoglutarate, malate, fumarate
Ki: 0.0007 mM for 3-oxodecanoyl-CoA
KM: 0.0007 mM for decanoyl-CoA; 0.002 mM for octanoyl-CoA; 0.0035 mM for hexanoyl-CoA
Source tissue: heart; liver
Storage: -76°C

Baldwin, J.E.; Ostrander, R.L.; Simon, C.D.; Widdison, W.C. Stereospecific inactivation of the general acyl-CoA dehydrogenase from pig kidney by (R)-(-)-(methylenecyclopropyl)acetyl-CoA and (S)-(+)-(methylenecyclopropyl)acetyl-CoA (1990), J. Am. Chem. Soc., 112, 2021-2022.
Organisms: Sus scrofa
Inhibitors (-): (R)-(-)-(methylenecyclopropyl)acetyl-CoA (0.0155 mM, almost complete inactivation after 5 min, stereospecific inactivation, faster inhibition with (R)-isomer than with (S)-isomer); (S)-(+)-(Methylenecyclopropyl)acetyl-CoA (stereospecific inactivation, faster inhibition with (R)-isomer than with (S)-isomer)
Source tissue: kidney

Lenn, N.D.; Stankovich, M.T.; Liu, H.W. Regulation of the redox potential of general acyl-CoA dehydrogenase by substrate binding (1990), Biochemistry, 29, 3709-3715.
Organisms: Sus scrofa
Substrates and products: butanoyl-CoA + acceptor -> crotonyl-CoA + reduced acceptor (potentiometric measurements)
Source tissue: kidney

Lehmann, T.C.; Hale, D.E.; Bhala, A.; Thorpe, C. An acyl-coenzyme A dehydrogenase assay utilizing the ferricenium ion (1990), Anal. Biochem., 186, 280-284.
Organisms: Sus scrofa
Substrates and products: octanoyl-CoA + electron transferring flavoprotein -> 2-octenoyl-CoA + reduced electron transferring flavoprotein; octanoyl-CoA + ferricenium hexafluorophosphate -> 2-octenoyl-CoA + ferrocenium hexafluorophosphate (medium chain acyl-CoA dehydrogenase from kidney); octanoyl-CoA + meldola's blue <=> trans-oct-2-enoyl-CoA + reduced meldola's blue; octanoyl-CoA + phenazine ethosulfate <=> trans-oct-2-enoyl-CoA + reduced phenazine ethosulfate
KM: 0.055 mM for ferricenium hexafluorophosphate
kcat: 0.1 s-1 for meldola's blue (medium chain acyl-CoA dehydrogenase from kidney, terminal acceptor iodonitrotetrazolium); 0.75 s-1 for phenazine ethosulfate (medium chain acyl-CoA dehydrogenase from kidney, terminal acceptor 2,6-dichlorphenol-indophenol); 2.33 s-1 for electron transferring flavoprotein (medium chain acyl-CoA dehydrogenase from kidney, terminal acceptor 2,6-dichlorphenol-indophenol); 3 s-1 for phenazine methosulfate (medium chain acyl-CoA dehydrogenase from kidney, terminal acceptor 2,6-dichlorphenol-indophenol); 18.3 s-1 for ferricenium hexafluorophosphate (medium chain acyl-CoA dehydrogenase from kidney)
Source tissue: kidney

Lai, M.; Liu, H. Inactivation of general acyl-CoA dehydrogenase by enatiomerically pure (methylencyclopropyl)acetyl-CoA and its implication for this enzyme-catalyzed reaction (1990), J. Am. Chem. Soc., 112, 4034-4035.
Organisms: Sus scrofa
Inhibitors (-): (R)-(-)-(methylenecyclopropyl)acetyl-CoA both (R)- and (S)-stereoisomers are potent inhibitors, inactivation is nonstereospecific

Zhou, J.Z.; Thorpe, C. Inactivation of two-electron reduced medium chain acyl-CoA dehydrogenase by 2-octynoyl-CoA (1989), Arch. Biochem. Biophys., 271, 261-269.
Organisms: Sus scrofa
Inhibitors (-): 2-octynoyl-CoA (inactivation of the reduced dehydrogenase may involve a covalent adduct between dihydroflavin and 2-octynoyl-CoA)
Source tissue: kidney

Kim, J.J.P.; Wu, J. Structure of the medium-chain acyl-CoA dehydrogenase from pig liver mitochondria at 3-A resolution (1988), Proc. Natl. Acad. Sci. USA, 85, 6677-6681.
Organisms: Sus scrofa
Cofactors: FAD (1 mol per mol of subunit)
Source tissue: liver
Crystal structure: x-ray structure, 3.0 A resolution

Powell, P.J.; Thorpe, C. 2-Octynoyl coenzyme A is a mechanism-based inhibitor of pig kidney medium-chain acyl coenzyme A dehydrogenase: isolation of the target peptide (1988), Biochemistry, 27, 8022-8028.
Organisms: Sus scrofa
Inhibitors (-): 2-octynoyl-CoA (mechanism-based inhibitor, suicide-substrate that modifies Glu401)
Source tissue: kidney

Schopfer, L.M.; Massey, V.; Ghisla, S.; Thorpe, C. Oxidation-reduction of general acyl-CoA dehydrogenase by the butyryl-CoA/crotonyl-CoA couple. A new investigation of the rapid reaction kinetics (1988), Biochemistry, 27, 6599-6611.
Organisms: Sus scrofa
Substrates and products: butanoyl-CoA + acceptor <=> crotonyl-CoA + reduced acceptor
Inhibitors (-): crotonyl-CoA
Ki: 0.015 mM for crotonyl-CoA
Source tissue: kidney

Lau, S.M.; Brantley, R.K.; Thorpe, C. The reductive half-reaction in Acyl-CoA dehydrogenase from pig kidney: studies with thiaoctanoyl-CoA and oxaoctanoyl-CoA analogues (1988), Biochemistry, 27, 5089-5095.
Organisms: Sus scrofa
Reaction and mechanism: a medium-chain acyl-CoA + electron-transfer flavoprotein = a medium-chain trans-2,3-dehydroacyl-CoA + reduced electron-transfer flavoprotein (mechanism, proton abstraction from C-2 of the substrate and hydride transfer from C-3 to the N-5 position of the flavin)
Substrates and products: 4-oxaoctanoyl-CoA + phenazine methosulfate + 2,6-dichlorophenolindophenol -> 4-thia-trans-2-octenoyl-CoA + reduced 2,6-dichlorophenolindophenol (poor substrate, oxidized at about 10% of the rate of octanoyl-CoA); 4-thiaoctanoyl-CoA + phenazine methosulfate + 2,6-dichlorophenolindophenol -> 4-thia-trans-2-octenoyl-CoA + reduced 2,6-dichlorophenolindophenol (oxidized 1.5fold faster than octanoyl-CoA)
Inhibitors (-): 3-oxaoctanoyl-CoA; 3-thiaoctanoyl-CoA; 4-oxaoctanoyl-CoA; 4-thiaoctanoyl-CoA
Source tissue: kidney

Lau, S.M.; Thorpe, C. The nature of enzyme-substrate complexes in acyl-coenzyme A dehydrogenases (1988), Arch. Biochem. Biophys., 262, 293-297.
Organisms: Sus scrofa
Reaction and mechanism: a medium-chain acyl-CoA + electron-transfer flavoprotein = a medium-chain trans-2,3-dehydroacyl-CoA + reduced electron-transfer flavoprotein (charge transfer complex between reduced flavin as the donor and trans-2-octenoyl-CoA as the acceptor)
Substrates and products: acyl-CoA + acceptor -> 2,3-dehydroacyl-CoA + reduced acceptor (enzyme-substrate interactions)
Source tissue: kidney

Frerman, F.E. Acyl-CoA dehydrogenases, electron transfer flavoprotein and electron transfer flavoprotein dehydrogenase (1988), Biochem. Soc. Trans., 16, 416-418.
Organisms: Mammalia
Reaction and mechanism: a medium-chain acyl-CoA + electron-transfer flavoprotein = a medium-chain trans-2,3-dehydroacyl-CoA + reduced electron-transfer flavoprotein (mechanism, proton abstraction from C-2 of the substrate and hydride transfer from C-3 to the N-5 position of the flavin)
Cofactors: FAD

Matsubara, Y.; Kraus, J.P.; Ozasa, H.; Glassberg, R.; Finocchiaro, G.; Ikeda, Y.; Mole, J.; Rosenberg, L.E.; Tanaka, K. Molecular cloning and nucleotide sequence of cDNA encoding the entire precursor of rat liver medium chain acyl coenzyme A dehydrogenase (1987), J. Biol. Chem., 262, 10104-10108.
Organisms: Rattus norvegicus
Subunits: tetramer (4 * 43685, mature enzyme, calculation from nucleotide sequence)
Molecular weight: 43685 Da (4 * 43685, mature enzyme, calculation from nucleotide sequence)

Chalmers, R.A.; English, N. Fatty acid oxidation in cultured skin fibroblasts from patients with inherited disorders of fatty acid metabolism: studies on the specificity of acyl-CoA dehydrogenases (1987), Biochem. Soc. Trans., 15, 489-491.
Organisms: Homo sapiens
Protein: skin fibroblast cell lines from healthy subjects and from patients with medium-chain, long-chain and with multiple-chain acyl-CoA dehydrogenase deficiency
Natural substrates and products: acyl-CoA + electron transfer flavoprotein -> 2,3-dehydroacyl-CoA + reduced electron transfer flavoprotein (first step in beta-oxidation of fatty acids)
Substrates and products: acyl-CoA + acceptor -> 2,3-dehydroacyl-CoA + reduced acceptor (specific for chain lengths C6-C8); n-octanoyl-CoA + phenazine methosulfate + 2,6-dichloroindophenol -> 2-octenoyl-CoA + reduced acceptor (fibroblast medium-chain acyl-CoA dehydrogenase is specific towards C6-C8 acyl-CoA esters)
Source tissue: skin fibroblast

Powell, P.J.; Lau, S.M.; Killian, D.; Thorpe, C. Interaction of acyl coenzyme A substrates and analogues with pig kidney medium-chain acyl-coA dehydrogenase (1987), Biochemistry, 26, 3704-3710.
Organisms: Sus scrofa
Inhibitors (-): 3-ketooctanoyl-CoA (76% inhibition); L-3-hydroxyoctanoyl-CoA (0.03 mM, 7% inhibition); trans-2-octenoyl-CoA (0.03 mM, 62% inhibition); trans-3-octenoyl-CoA (0.03 mM, 67% inhibition)
Source tissue: kidney

Matsubara, Y.; Kraus, J.P.; Yang-Feng, T.L.; Francke, U.; Rosenberg, L.E.; Tanaka, K. Molecular cloning of cDNAs encoding rat and human medium-chain acyl-CoA dehydrogenase and assignment of the gene to human chromosome 1 (1986), Proc. Natl. Acad. Sci. USA, 83, 6543-6547.
Organisms: Homo sapiens
Source tissue: liver
Cloning: in vitro translation in rabbit reticulocyte lysate

Lau, S.M.; Powell, P.; Buettner, H.; Ghisla, S.; Thorpe, C. Medium-chain acyl coenzyme A dehydrogenase from pig kidney has intrinsic enoyl coenzyme A hydratase activity (1986), Biochemistry, 25, 4184-4189.
Organisms: Sus scrofa
Substrates and products: crotonyl-CoA + H2O -> L-3-hydroxy-butyryl-CoA (enoyl-CoA hydratase activity)
Inhibitors (-): octanoyl-CoA (0.0045 mM, 98% inhibition of enoyl-CoA hydratase activity)
KM: 0.016-0.038 mM for crotonyl-CoA (hydratase reaction, value depending on pH)
kcat: 0.00233-0.00783 s-1 for crotonyl-CoA (hydratase activity, value depending on pH); 3.17 s-1 for octanoyl-CoA
Source tissue: kidney
pH optimum: 9 (enoyl-CoA hydratase activity)
Storage: frozen, 50 mM phosphate buffer, pH 7.6

O'Connell, M.; Henry, S.; Shapiro, L. Fatty acid degradation in Caulobacter crescentus (1986), J. Bacteriol., 168, 49-54.
Organisms: Caulobacter vibrioides
Protein: wild-type strain CB13 and proline auxotrophic strain CB15
Specific activity: 0.004 µmol/min/mg (activity in extracts of strain CB13 grown on oleic acid as carbon source); 0.043 µmol/min/mg; 0.043 µmol/min/mg (activity in extracts of strain CB15 grown on oleic acid as carbon source)

Gustafson, W.G.; Feinberg, B.A.; McFarland, J.T. Energetics of beta-oxidation. Reduction potentials of general fatty acyl-CoA dehydrogenase, electron transfer flavoprotein, and fatty acyl-CoA substrates (1986), J. Biol. Chem., 261, 7733-7741.
Organisms: Sus scrofa
Substrates and products: beta-(2-furyl)propionyl-CoA + pyocyanine -> trans-beta-(2-furyl)acryloyl-CoA + reduced pyocanine; butanoyl-CoA + acceptor -> crotonyl-CoA + reduced acceptor (reduction potential)
Source tissue: liver

Rojas, C.; Schmidt, J.; Lee, M.Y.; Gustafson, W.G.; McFarland, J.T. Structure-function correlation of fatty acyl-CoA dehydrogenase and fatty acyl-CoA oxidase (1985), Biochemistry, 24, 2947-2954.
Organisms: Sus scrofa
Reaction and mechanism: a medium-chain acyl-CoA + electron-transfer flavoprotein = a medium-chain trans-2,3-dehydroacyl-CoA + reduced electron-transfer flavoprotein (mechanism, proton abstraction from C-2 of the substrate and hydride transfer from C-3 to the N-5 position of the flavin)
Substrates and products: beta-(2-furyl)propionyl-CoA + electron transfer flavoprotein + 2,6-dichloroindophenol -> trans-beta-(2-furyl)acryloyl-CoA + reduced acceptor
KM: 0.001 mM for beta(2-furyl)propionyl-CoA (at pH 6.7); 0.007 mM for beta(2-furyl)propionyl-CoA (at pH 8.5)
Source tissue: liver
pH optimum: 8; 8.5
pH range: 6.5-8.5 (increasing activity with increasing pH)

Wenz, A.; Ghisla, S.; Thorpe, C. Studies with general acyl-CoA dehydrogenase from pig kidney. Inactivation by a novel type of suicide inhibitor, 3,4-pentadienoyl-CoA (1985), Eur. J. Biochem., 147, 553-560.
Organisms: Sus scrofa
Inhibitors (-): 3,4-pentadienoyl-CoA (suicide substrate, 0.1 mM almost complete inhibition)
Source tissue: kidney

Stabenau, H.; Winkler, U.; Sไftel, W. Enzymes of beta-oxidation in different types of algal microbodies (1984), Plant Physiol., 75, 531-533.
Organisms: Eremosphaera viridis, Mougeotia sp.
Protein: algae [Eremosphaera viridis, Mougeotia sp.]
Localisation: mitochondrion [Eremosphaera viridis]; peroxisome [Mougeotia sp., Eremosphaera viridis]

Madden, M.; Lau, S.M.; Thorpe, C. The influence of oxidation-reduction state on the kinetic stability of pig kidney general acyl-CoA dehydrogenase and other flavoproteins (1984), Biochem. J., 224, 577-580.
Organisms: Sus scrofa
Source tissue: kidney
Thermal stability: 60 °C (11 min, reduced enzyme stable, oxidized enzyme unstable)
Stability: urea, 7.3 M, 25°C, half-life: 22 min, inactivation of the oxidized enzyme after 230 min, reduced enzyme remains active

Beckmann, J.D.; Frerman, F.E. The effects of pH, ionic strength, and chemical modifications on the reaction of electron transfer flavoprotein with an acyl coenzyme A dehydrogenase (1983), J. Biol. Chem., 258, 7563-7569.
Organisms: Sus scrofa
Substrates and products: butanoyl-CoA + electron-transfer flavoprotein <=> crotonoyl-CoA + reduced electron-transfer flavoprotein
kcat: 12 s-1 for electron-transfer flavoprotein (between pH 8.0 and pH 10.0 at a ionic strength between 11 mM and 50 mM, lower values at acidic pH and with higher ionic strength)
Source tissue: liver

Ishii, H.; Ishii, S.; Kazama, M.; Suga, T. Peroxisomal fatty acyl-coenzyme A oxidation in chicken liver (1983), Arch. Biochem. Biophys., 226, 484-491.
Organisms: Gallus gallus
Substrates and products: butanoyl-CoA + acceptor -> crotonyl-CoA + reduced acceptor; decanoyl-CoA + acceptor -> 2-decenoyl-CoA + reduced acceptor; dodecanoyl-CoA + acceptor -> 2-dodecenoyl-CoA + reduced acceptor; hexadecanoyl-CoA + acceptor -> 2-hexadecenoyl-CoA + reduced acceptor; hexanoyl-CoA + acceptor -> 2-hexenoyl-CoA + reduced acceptor; n-octanoyl-CoA + phenazine methosulfate + 2,6-dichloroindophenol -> 2-octenoyl-CoA + reduced acceptor; octadecanoyl-CoA + acceptor -> 2-octadecenoyl-CoA + reduced acceptor; tetradecanoyl-CoA + acceptor -> 2-tetradecenoyl-CoA + reduced acceptor
Source tissue: liver